Engineering Pseudomonas putida for improved utilization of syringyl aromatics
Engineering Pseudomonas putida for improved utilization of syringyl aromatics. Joshua Mueller, et al. Biotechnol Bioeng. ;119(9):2541-2550. PMC9378539, F1

Lignin synthesis and degradation pathways. (a) Schematics for the polymerization of monolignols (left) into polymeric lignin (center) followed by its depolymerization into model monomeric aromatic products (right). (b) Catabolic pathways of model depolymerization products in P. putida. The known reaction catalyzed by VanAB is marked with solid arrows. Potential reactions for the conversion of syringic acid into gallic acid using VanAB are shown using dashed arrows. (c) The native P. putida catabolic pathway for gallic acid through the intermediates, including 4‐oxalomesaconic acid (OMA) keto and enol forms, and 4‐carboxy‐4‐hydroxy‐2‐oxoadipic acid (CHA). Enzymes, gallic acid dioxygenase (GllA), OMA keto–enol tautomerase (GllD), OMAenol hydratase (GllB), and CHA aldolase (GllC).
